Organism: Chlamydia pneumoniae (Chlamydophila pneumoniae)

Sub-pathway: dimethylallyl diphosphate from (2E)-4-hydroxy-3-methylbutenyl diphosphate
Step 1 of 1: 4-hydroxy-3-methylbut-2-enyl diphosphate reductase, gene ispH (CPn_1017), UniProt Q9Z6P2, EC 1.17.7.4
  isopentenyl diphosphate + 2 oxidized [2Fe-2S]-[ferredoxin] + H2O = (2E)-4-hydroxy-3-methylbut-2-enyl diphosphate + 2 reduced [2Fe-2S]-[ferredoxin] + 2 H(+) [RHEA:24488]
  dimethylallyl diphosphate + 2 oxidized [2Fe-2S]-[ferredoxin] + H2O = (2E)-4-hydroxy-3-methylbut-2-enyl diphosphate + 2 reduced [2Fe-2S]-[ferredoxin] + 2 H(+) [RHEA:24825]
  Cofactors: [4Fe-4S] cluster
  Function: Catalyzes the conversion of 1-hydroxy-2-methyl-2-(E)-butenyl 4-diphosphate (HMBPP) into a mixture of isopentenyl diphosphate (IPP) and dimethylallyl diphosphate (DMAPP). Acts in the terminal step of the DOXP/MEP pathway for isoprenoid precursor biosynthesis.
  Evidence for the pathway: by sequence model

Pathway: dimethylallyl diphosphate biosynthesis (isoprenoid biosynthesis) in Chlamydia pneumoniae (Chlamydophila pneumoniae).
